Pathway: Secondary metabolite biosynthesis
Organism: Atropa belladonna (Belladonna) (Deadly nightshade)

Class: Secondary metabolite biosynthesis

Member: Phenyllactate UDP-glucosyltransferase 1, gene UGT1, UniProt A0A3B6XRM0, EC 2.4.1.399
  (R)-3-phenyllactate + UDP-alpha-D-glucose => (R)-3-phenyllactyl-beta-D-glucose + UDP [RHEA:85407] PMID:31705812
  Function: Glucosyltransferase involved in the biosynthesis of tropane (e.g. tropine, hyoscyamine, littorine and scopolamine) alkaloids natural products, acting as toxic repellents against herbivorous predators and exhibiting antispasmodic, stimulant, anticholinergic and psychoactive effects in medical use (Ref.1). Catalyzes the formation of (R)-3-phenyllactyl-beta-D-glucose, a precursor of the tropane alkaloid littorine in Solanaceae; littorine is a precursor of hyoscyamine and scopolamine (Ref.1).
  Evidence for the pathway: experimental
